Naglu mouse PMID:26147524
GO-CAM causal activity model. Organism: Mus musculus.

Activities:
1. activity of Naglu [PMID 26147524]
   occurs in: cardiac muscle cell [PMID 26147524]
   is causally upstream of or within vacuole organization [PMID 26147524]
2. activity of Naglu [PMID 26147524]
   occurs in: vacuole [PMID 26147524]
   is causally upstream of or within heparan sulfate proteoglycan metabolic process [PMID 26147524]
3. activity of Naglu [PMID 26147524]
   occurs in: cardiac muscle cell [PMID 26147524]
   is causally upstream of or within heparan sulfate proteoglycan metabolic process [PMID 26147524]
4. activity of Naglu [PMID 26147524]
   occurs in: inflammatory cell [PMID 26147524]
   is causally upstream of or within inflammatory response [PMID 26147524]
5. activity of Naglu [PMID 26147524]
   occurs in: heart [PMID 26147524]
   is causally upstream of or within collagen metabolic process [PMID 26147524]
6. activity of Naglu [PMID 26147524]
   is causally upstream of or within gene expression [PMID 26147524]
7. activity of Naglu [PMID 26147524]
   is causally upstream of or within left ventricular cardiac muscle tissue morphogenesis [PMID 26147524]
8. activity of Naglu [PMID 26147524]
   is causally upstream of or within heart valve development [PMID 26147524]
9. activity of Naglu [PMID 26147524]
   is causally upstream of or within heart development [PMID 26147524]
10. activity of Naglu [PMID 26147524]
   is causally upstream of or within aorta morphogenesis [PMID 26147524]
11. activity of Naglu [PMID 26147524]
   is causally upstream of or within mitral valve morphogenesis [PMID 26147524]
12. activity of Naglu [PMID 26147524]
   is causally upstream of or within determination of adult lifespan [PMID 26147524]
13. activity of Naglu [PMID 26147524]
   is causally upstream of or within cardiac muscle cell development [PMID 26147524]
14. activity of Naglu [PMID 26147524]
   is causally upstream of or within autophagy [PMID 26147524]

Gene products: Naglu